# D-gluconate:NAD+ 5-oxidoreductase
KEGG reaction R01738

## Equation
D-Gluconic acid + NAD+ <=> 5-Dehydro-D-gluconate + NADH + H+

## Compounds
NAD+ (C00003, C21H28N7O14P2)
NADH (C00004, C21H29N7O14P2)
H+ (C00080, H)
D-Gluconic acid (C00257, C6H12O7)
5-Dehydro-D-gluconate (C01062, C6H10O7)

## Substrate-product pairs
NAD+ / NADH (RC00001)
D-Gluconic acid / 5-Dehydro-D-gluconate (RC00089)

## Enzymes
gluconate 5-dehydrogenase (EC 1.1.1.69)

## Comment
NADP+ (see R01740)

## Cross-references
RHEA: 23943
